GEN1: pathway-derived functional interactions
Reactome functional interaction network. Organism: Homo sapiens.

- GEN1 acts on [catalysis] ATM, BARD1, BLM, BRCA1, BRCA2, BRIP1, DNA2, EXO1, KAT5, MRE11, NBN, PALB2, RAD50, RAD51, RAD51AP1, RAD51B, RAD51C, RAD51D, RBBP8, RMI1, RMI2, SEM1, TOP3A, WRN, XRCC2, XRCC3.